MNXR119339: reaction in the MetaNetX namespace

Reaction: des-acyl avenacin A (MNXM146544) = 12,13beta-epoxy-16beta-hydroxy-beta-amyrin (MNXM146862)
Not balanced or not checked.
Compounds:
- des-acyl avenacin A (MNXM146544; metacycM:CPD-16623), C47H76O20, charge 0, SMILES C[C@]1(CO)[C@@H]2CC[C@]3(C)[C@H](C[C@H]4O[C@]45[C@@H]4C[C@@](C)(C=O)[C@@H](O)C[C@]4(C)[C@@H](O)C[C@]53C)[C@@]2(C)CC[C@@H]1O[C@@H]1OC[C@H](O[C@@H]2O[C@H](CO)[C@@H](O)[C@H](O)[C@H]2O)[C@H](O)[C@H]1O[C@@H]1O[C@H](CO)[C@@H](O)[C@H](O)[C@H]1O
- 12,13beta-epoxy-16beta-hydroxy-beta-amyrin (MNXM146862; metacycM:CPD-16622), C30H50O3, charge 0, SMILES CC1(C)CC[C@@]2(C)[C@@H](C1)[C@@]13O[C@@H]1C[C@@H]1[C@@]4(C)CC[C@H](O)C(C)(C)[C@@H]4CC[C@@]1(C)[C@]3(C)C[C@@H]2O

The same reaction in each source database:
- MetaCyc RXN-15387: 12,13beta-epoxy-16beta-hydroxy-beta-amyrin = des-acyl avenacin A
- ModelSEED rxn46558: 12,13beta-epoxy-16beta-hydroxy-beta-amyrin = des-acyl avenacin A
